MIBiG BGC0001352: Tu 3010

Organism: Streptomyces olivaceus (NCBI taxon 47716)
Biosynthetic class: NRPS, Type I; PKS
Locus: LN879414.1
Annotation: completeness unknown, quality questionable, entry retired (Entry is spread over multiple contigs).

Sulfur insertion is performed by tueJ/K/S genes located on LN879415.1

Compounds
- Tu 3010: C13H17NO3S, 267.0929 Da; SMILES CCC1=C(O)[C@](CC(N)=O)(SC1=O)\C=C(/C)C=C

References: doi:10.1039/C5SC03059e